The SCF(FBXO46) complex mediates ubiquitination and degradation of FBXO31 in absence of stress (Human).
GO-CAM causal activity model. Organism: Homo sapiens.
Gene products: FBXO31, FBXO46, MTOR, RBX1

Activities in causal order:
1. protein serine/threonine kinase activity, enabled by MTOR [PMID 30171069]
   input: FBXO31 [PMID 30171069]
   part of: positive regulation of SCF-dependent proteasomal ubiquitin-dependent catabolic process [PMID 30171069]
   provides input for step 2 (FBXO46 ubiquitin-like ligase-substrate adaptor activity) [PMID 26124108]
2. ubiquitin-like ligase-substrate adaptor activity, enabled by FBXO46 [PMID 30171069]
   input: FBXO31 [PMID 30171069]
   part of: SCF-dependent proteasomal ubiquitin-dependent protein catabolic process [PMID 30171069]
   directly positively regulates (+) step 3 (RBX1 ubiquitin protein ligase activity) [PMID 26124108]
3. ubiquitin protein ligase activity, enabled by RBX1 [PMID 30171069]
   input: FBXO31 [PMID 30171069]
   part of: SCF-dependent proteasomal ubiquitin-dependent protein catabolic process [PMID 30171069]
   directly negatively regulates (-) step 4 (FBXO31 ubiquitin-like ligase-substrate adaptor activity) [PMID 30171069]
4. ubiquitin-like ligase-substrate adaptor activity, enabled by FBXO31 [PMID 30171069]
   occurs in: cytoplasm [PMID 30171069]
   part of: SCF-dependent proteasomal ubiquitin-dependent protein catabolic process [PMID 30171069]